Curated chemical-gene interactions, Comparative Toxicogenomics Database
Organism: Mus musculus

The compound results in decreased expression of mRNA:
- Gclc, Gclm (PMID 20159942)

The compound results in decreased expression of protein:
- Pou5f1, Sox2 (PMID 23143138)

The compound results in decreased expression of protein modified form:
- Rela (PMID 23143138)

Interactions in context:
- the compound inhibits the reaction [bisphenol A results in increased expression of BAX mRNA] (PMID 26512966)
- the compound promotes the reaction [CASP3 protein results in increased cleavage of PARP1 protein] (PMID 23143138)
- the compound inhibits the reaction [Palmitates results in increased secretion of CCL2 protein] (PMID 18303122)
- [the compound co-treated with sodium arsenite] results in decreased expression of POU5F1 protein (PMID 23143138)
- [the compound co-treated with sodium arsenite] results in decreased expression of SOX2 protein (PMID 23143138)

Effects on cell and tissue processes:
- the compound inhibits the reaction [bisphenol A results in increased apoptotic process], in Islets of Langerhans, Cells, Cultured (PMID 26512966)
- the compound affects positive regulation of apoptotic process, in Embryonic Stem Cells, Cell Line (PMID 23143138)
- the compound promotes the reaction [sodium arsenite affects positive regulation of apoptotic process], in Embryonic Stem Cells, Cell Line (PMID 23143138)

Compound: 4(2'-aminoethyl)amino-1,8-dimethylimidazo(1,2-a)quinoxaline (MeSH C471109)
